Pathway figure: MHC I antigen presentation pathway is down-regulated by multiple mechanisms in cancers
Paper: Cancer Immune Evasion Through Loss of MHC Class I Antigen Presentation. Karthik Dhatchinamoorthy, et al. Front Immunol. 2021;12:636568. PMC7986854, Figure 7
Possible Homo sapiens genes, matched automatically to the figure's text: JAK2, STAT2, PTPN2, RET, ALK, SPPL3, MEX3C, SND1

Caption: The MHC I antigen presentation pathway is down-regulated by multiple mechanisms in cancers. (i) At the level of DNA, mutation and methylation of nucleotides can reduce expression of APM genes; (ii) Transcription of APM can be reduced by changes in chromatin that impair gene accessibility or through loss of transcription factors. Multiple mechanisms can affect these processes including altered signaling pathways, oncogene activity, and the tumor microenvironment; (iii) At the level of transcription, binding of ncRNA or proteins to the 3′ UTR of APM mRNAs can reduce transcription; (iv) At the level of protein, Staphylococcal nuclease and tudor domain containing 1 (SND1) can bind to MHC I in the ER and trigger endoplasmic reticulum-associated degradation (ERAD). At the cell surface, loss of SPPL3 increases glycosphingolipids (GSL) that then sterically inhibit MHC I and TCR interactions. Reactive nitrogen species can nitrosylate peptide-MHC I complexes in ways that impair TCR interactions.
